USP6NL (USP6 N-terminal like)
Signalling relations curated in SPIKE. Organism: Homo sapiens.

- Upstream: ATM regulates (effect not stated) USP6NL by phosphorylation [Matsuoka 2007, PMID 17525332]
- Interacts with: ACTN4 (IP) [PMID 16713569]; GORASP2 (IP) [PMID 16713569]; EPS8 [PMID 8700527]